Ankrah2021 - Genome scale metabolic model of Drosophila gut microbe Lactobacillus brevis (BioModels MODEL2002040005): Glycine biosynthesis
Organism: Levilactobacillus brevis
1 reaction and 1 gene.

reaction | equation | compartment | EC | gene rule | PMID
GHMT2r: Glycine hydroxymethyltransferase, reversible | L-Serine + 5,6,7,8-Tetrahydrofolate <=> Glycine + H2O + 5,10-Methylenetetrahydrofolate | cytoplasm | 2.1.2.1 | LbDm2_0638 | -